# Oxymetazoline Drug Metabolism Action Pathway (SMP0143367, PW145035)

Organism: Homo sapiens
Category: Drug Action

## Compounds and other labels in the diagram
Oxymetazoline